atranorin (cpd46998) in ModelSEED biochemistry

formula C19H18O8, charge 0, mass 374.346; SMILES COC(=O)c1c(C)cc(OC(=O)c2c(C)cc(O)c(C=O)c2O)c(C)c1O; InChIKey YLOYKYXNDHOHHT-UHFFFAOYSA-N

Synonyms: 3-hydroxy-4-(methoxycarbonyl)-2,5-dimethylphenyl 3-formyl-2,4-dihydroxy-6-methylbenzoate; antranoric acid; atranoric acid; atranorine; parmelin; usnarin

MetaCyc CPD-25039

Formed in:
- S-Adenosyl-L-methionine + proatranorin III <=> S-Adenosyl-homocysteine + atranorin (rxn57018)
- proatranorin V => H2O + atranorin (rxn57354)
- O2 + Reduced flavin + proatranorin IV <=> 2 H2O + H+ + Flavin + atranorin (rxn58740)